# GPS1 (G protein pathway suppressor 1)

Organism: Homo sapiens
Source: PhosphoSitePlus regulatory sites

Modified sites with a known effect (1):
- S474 phosphorylation: KSPPREGsQGELTPA | process: apoptosis, induced | note: UV induced apoptosis | PMID 26986008

Protein type: G protein regulator, misc.
UniProt: Q13098
